Organism: Homo sapiens

Complexes listed under this subunit:
1. [this subunit] x6 [PDB; PDB:3te3, PDB:6du8]

Subunit: PKD2L1